MNXR150423: S-adenosyl-L-methionine:(R)-reticuline methyltransferase 7-O-methyltransferase

Reaction: S-adenosyl-L-homocysteine + H(+) + (S)-laudanine = S-adenosyl-L-methionine + (R)-reticuline
Mass and charge balanced.
EC numbers: 2.1.1.-

The same reaction in each source database:
- ModelSEED rxn14225 (S-adenosyl-L-methionine:(R)-reticuline methyltransferase 7-O-methyltransferase; R08788; S-adenosyl-L-methionine:(R)-reticuline 7-O-methyltransferase; S-adenosyl-L-methionine:(R)-reticuline methyltransferase7-O-methyltransferase): S-Adenosyl-L-methionine + (R)-Reticuline = S-Adenosyl-homocysteine + H+ + Laudanine
